Pathway figure: Synthesis Pathway of GDCNF-11 adapted from
Paper: PMC13084866
